Organism: Homo sapiens

Regulation collected from pathway and interaction resources:
- ATM (Serine-protein kinase ATM) acts on [this gene product] [NetworKIN, SPIKE; PMID 17570479, 17525332]
- ATR (Serine/threonine-protein kinase ATR) acts on [this gene product] [SPIKE; PMID 18077418]
- CDK2 (Cyclin-dependent kinase 2) acts on [this gene product] [HPRD, NetworKIN, PhosphoSite, iPTMnet, phosphoELM; PMID 17570479]
- Signalling regulators without a cited paper, each acts on [this gene product]: SRC [HPRD, PhosphoSite, iPTMnet]
- MYC (Myc proto-oncogene protein) induces transcription of [this gene product] [DoRothEA-A, HTRI, HTRIdb, RegNetwork, TFactS, TRED, DoRothEA confidence A; PMID 12747840, 12808131]
- AR (Androgen receptor) regulates transcription of [this gene product] [HTRIdb; PMID 20610535]
- Phosphorylation at Tyr68 by SRC [PhosphoSite]
- Phosphorylation at Tyr107 by SRC [PhosphoSite]
- Phosphorylation at Tyr118 by SRC [HPRD, PhosphoSite]
- Phosphorylation at Tyr344 by SRC [PhosphoSite]
- Phosphorylation at Thr874 by CDK2 [HPRD, PhosphoSite, phosphoELM]
- Binding partners, no direction known: NXF1 [HINT, IntAct; PMID 18596238, 20123736]; RNPS1 [HINT, SPIKE; PMID 17353931, 20123736, 17145710]; SNIP1 [HINT, IntAct; PMID 18794151, 33961781]; SNW1 [HINT, IntAct; PMID 18794151, 20467437]; YWHAG [DOMINO, HINT, HPRD, IntAct, SPIKE; PMID 15324660, 17353931, 17145710]

Intercellular roles and location: intracellular

Target: THRAP3
Identifier: Q9Y2W1
Protein name: Thyroid hormone receptor-associated protein 3